# von Willebrand factor
KEGG ortholog K03900
Symbol: VWF

## Pathways
  PI3K-Akt signaling pathway (map04151)
  Focal adhesion (map04510)
  ECM-receptor interaction (map04512)
  Integrin signaling (map04518)
  Complement and coagulation cascades (map04610)
  Platelet activation (map04611)
  Neutrophil extracellular trap formation (map04613)
  Human papillomavirus infection (map05165)
  Coronavirus disease - COVID-19 (map05171)

## Diseases
  Hemophilia (H00219)
  Macrothrombocytopenia (H01740)
  von Willebrand disease (H02092)

## Functional classification
  KEGG Orthology (KO) > Brite Hierarchies > Protein families: genetic information processing > Chaperones and folding catalysts
  KEGG Orthology (KO) > Brite Hierarchies > Protein families: signaling and cellular processes > Exosome
  Chaperones and folding catalysts > Intramolecular chaperones > Others
  Exosome > Exosomal proteins > Exosomal proteins of other body fluids (saliva and urine)

## Genes in model organisms
  Homo sapiens (human): VWF
  Mus musculus (house mouse): Vwf
  Drosophila melanogaster (fruit fly): Hml
  Rattus norvegicus (rat): Vwf
  Danio rerio (zebrafish): vwf

## References
  Bonthron D et al. Nucleotide sequence of pre-pro-von Willebrand factor cDNA. Nucleic Acids Res 14:7125-7 (1986) PMID:3489923
  Luo GP et al. von Willebrand Factor: More Than a Regulator of Hemostasis and Thrombosis. Acta Haematol 128:158-169 (2012) doi:10.1159/000339426
